MNXR148803: GDP-L-fucose:beta-D-galactosyl-N-acetyl-D-glucosaminyl-R 4-fucosyltransferase

Reaction: GDP (MNXM1103285) + a beta-D-galactosyl-(1->3)-[alpha-L-fucosyl-(1->4)]-N-acetyl-beta-D-glucosaminyl derivative (MNXM737366) = GDP-L-fucose (MNXM1106004) + a beta-D-galactosyl-(1->3)-N-acetyl-beta-D-glucosaminyl derivative (MNXM730683)
Not balanced or not checked.
Compounds:
- GDP (MNXM1103285; chebi:58189), C10H12N5O11P2, charge -3, SMILES NC1=NC2=C(N=CN2[C@@H]2O[C@H](COP(=O)([O-])OP(=O)([O-])[O-])[C@@H](O)[C@H]2O)C(=O)N1
- a beta-D-galactosyl-(1->3)-[alpha-L-fucosyl-(1->4)]-N-acetyl-beta-D-glucosaminyl derivative (MNXM737366; chebi:140304), C20H34NO15*, charge 0, SMILES [*]O[C@@H]1O[C@H](CO)[C@@H](O[C@@H]2O[C@@H](C)[C@@H](O)[C@@H](O)[C@@H]2O)[C@H](O[C@@H]2O[C@H](CO)[C@H](O)[C@H](O)[C@H]2O)[C@H]1NC(C)=O
- GDP-L-fucose (MNXM1106004; seedM:cpd00272), C16H23N5O15P2, charge -2, SMILES C[C@@H]1O[C@@H](OP(=O)([O-])OP(=O)([O-])OC[C@H]2O[C@@H](N3C=NC4=C3N=C(N)NC4=O)[C@H](O)[C@@H]2O)[C@@H](O)[C@H](O)[C@@H]1O
- a beta-D-galactosyl-(1->3)-N-acetyl-beta-D-glucosaminyl derivative (MNXM730683; chebi:133506), C14H24NO11*, charge 0, SMILES [*]O[C@@H]1O[C@H](CO)[C@@H](O)[C@H](O[C@@H]2O[C@H](CO)[C@H](O)[C@H](O)[C@H]2O)[C@H]1NC(C)=O
EC numbers: 2.4.1.65 (3-galactosyl-N-acetylglucosaminide 4-alpha-L-fucosyltransferase)

The same reaction in each source database:
- ModelSEED rxn03132 (GDP-L-fucose:beta-D-galactosyl-N-acetyl-D-glucosaminyl-R 4-fucosyltransferase; 4-fucosyltransferase; GDP-L-fucose:beta-D-galactosyl-N-acetyl-D-glucosaminyl-R; R04553): GDP-L-fucose + 1,3-beta-D-Galactosyl-N-acetyl-D-glucosaminyl-R = GDP + 1,3-beta-D-Galactosyl-(alpha-1,4-L-fucosyl)-N-acetyl-D-glucosaminyl- R
